MNXR148966: 19-hydroxyandrostenedione,NADPH---hemoprotein reductase:oxygen 19-oxidoreductase

Reaction: [Reduced NADPH---hemoprotein reductase] (MNXM728239) + O2 (MNXM735438) + 19-hydroxyandrost-4-ene-3,17-dione (MNXM90384) = [Oxidized NADPH---hemoprotein reductase] (MNXM729103) + 19-oxo-androst-4-ene-3,17-dione (MNXM733932) + 2 H2O (WATER)
Not balanced or not checked.
EC numbers: 1.14.14.14 (aromatase)

The same reaction in each source database:
- KEGG R04759 (19-hydroxyandrostenedione,NADPH---hemoprotein reductase:oxygen 19-oxidoreductase): 19-Hydroxyandrost-4-ene-3,17-dione + [Reduced NADPH---hemoprotein reductase] + Oxygen <=> 19-Oxoandrost-4-ene-3,17-dione + [Oxidized NADPH---hemoprotein reductase] + 2 H2O
